Cytochrome P450 1A1 Regulates Breast Cancer Cell Proliferation and Survival
Cytochrome P450 1A1 Regulates Breast Cancer Cell Proliferation and Survival. Mariangellys Rodriguez, et al. Mol Cancer Res. ;11(7):780-792. PMC3720830, F7

CYP1A1 knock down by siRNA results in the dual inactivation ERK and AKT (1). Inactivation of ERK could presumably remove the suppressive pressure that this exerts on LKB1 (2), thereby allowing activation of AMPK (3). LKB1-independent mechanisms may also be possible. Additionally, inhibition of AKT could result in the release of its suppressive effect on AMPK (4). Alternatively, inhibition of AKT by CYP1A1siRNA could result in the release of the TSC1/2 complex from suppression (5), followed by release of RHEB (6), and subsequent inhibition of mTOR signaling (7). Alternatively, AMPK could directly activate TSC2 (5) and inhibit RAPTOR (7), thereby inhibiting mTOR signaling(8). In this manner CYP1A1siRNA treatment results in cell cycle arrest and increased apoptosis (9). In summary, we propose that CYP1A1siRNA-mediated inhibition of ERK1/2 and/or AKT results in AMPK activation, thereby inhibiting the mTOR/P70S6K pathway and thus resulting in cellular death. Legend: AMPK, AMP-activated protein kinase; ERK1/2, Extracellular Signal-Regulated Kinases 1 and 2; KSR, Kinase Suppressor of Ras; LKB1, Liver kinase B1; P70S6K, 70kDa ribosomal protein S6 kinase; RHEB, Ras homolog enriched in brain; TSC1/2, Tuberous sclerosis protein 1/2.

Automatic matches of the figure's words to Homo sapiens gene names (unchecked): TSC1, TSC2, RHEB, MTOR
Automatic matches of the figure's words to Mus musculus gene names (unchecked): Tsc1, Tsc2, Rheb, Mtor
